dmrta2 (ZFIN:ZDB-GENE-041116-2)
GO-CAM causal activity model. Organism: Danio rerio.

Annotated activities:
- dmrta2 acts causally upstream of or within corticotropin hormone secreting cell differentiation [PMID 25489906]
- dmrta2 acts causally upstream of or within telencephalon development [PMID 22023386]